A pathway curated in 1 organisms.

Members:
- Pyruvate decarboxylase isozyme 1 (EC 4.1.1.-, 4.1.1.43, 4.1.1.72, 4.1.1.74), 1 protein: pyruvate + H(+) = acetaldehyde + CO2; 3-methyl-2-oxobutanoate + H(+) = 2-methylpropanal + CO2; (S)-3-methyl-2-oxopentanoate + H(+) = 2-methylbutanal + CO2; indole-3-pyruvate + H(+) = indole-3-acetaldehyde + CO2; 3-phenylpyruvate + H(+) = 2-phenylacetaldehyde + CO2; 2-oxobutanoate + H(+) = propanal + CO2; 2-oxopentanoate + H(+) = butanal + CO2; 2 acetaldehyde = acetoin; acetaldehyde + pyruvate + H(+) = acetoin + CO2
- Pyruvate decarboxylase isozyme 2 (EC 4.1.1.-, 4.1.1.43, 4.1.1.72, 4.1.1.74), 1 protein: pyruvate + H(+) = acetaldehyde + CO2; 3-methyl-2-oxobutanoate + H(+) = 2-methylpropanal + CO2; (S)-3-methyl-2-oxopentanoate + H(+) = 2-methylbutanal + CO2; indole-3-pyruvate + H(+) = indole-3-acetaldehyde + CO2; 3-phenylpyruvate + H(+) = 2-phenylacetaldehyde + CO2; 2-oxobutanoate + H(+) = propanal + CO2; 2-oxopentanoate + H(+) = butanal + CO2; 2 acetaldehyde = acetoin; acetaldehyde + pyruvate + H(+) = acetoin + CO2
- Pyruvate decarboxylase isozyme 3 (EC 4.1.1.-, 4.1.1.43, 4.1.1.72, 4.1.1.74), 1 protein: pyruvate + H(+) = acetaldehyde + CO2; 3-methyl-2-oxobutanoate + H(+) = 2-methylpropanal + CO2; (S)-3-methyl-2-oxopentanoate + H(+) = 2-methylbutanal + CO2; indole-3-pyruvate + H(+) = indole-3-acetaldehyde + CO2; 3-phenylpyruvate + H(+) = 2-phenylacetaldehyde + CO2; 2-oxobutanoate + H(+) = propanal + CO2; 2-oxopentanoate + H(+) = butanal + CO2; 2 acetaldehyde = acetoin; acetaldehyde + pyruvate + H(+) = acetoin + CO2

Pathway: ethanol fermentation (fermentation).
